FAU1 (SGD:S000000985)
Organism: Saccharomyces cerevisiae S288C
Type: Gene Ontology causal activity model

Annotated activities:
- FAU1 has 5-formyltetrahydrofolate cyclo-ligase activity [direct assay: PMID 11923304]
- FAU1 acts in folic acid-containing compound biosynthetic process [direct assay: PMID 11923304]
Other statements:
- FAU1 (located in mitochondrion) [high throughput direct assay: PMID 16823961]